Organism: Homo sapiens

Regulation collected from pathway and interaction resources:
- RAB12 (Ras-related protein Rab-12) inhibits [this gene product] [SIGNOR; PMID 23478338]

Intercellular roles and location: cell surface, intracellular, receptor, transmembrane, transporter

Target: SLC36A4
Identifier: Q6YBV0
Protein name: Neutral amino acid uniporter 4